Ligand: AMBN
Organism: Homo sapiens
Protein name: Ameloblastin

Receptors in cell-cell communication lists:
- CD63 (CD63 antigen): listed by ConnectomeDB2025, LIANA consensus, NicheNet v2, connectomeDB2020; secreted ligand; PMID 17708745, 21149578